Relations of Homo sapiens CPSF7 in Comparative Toxicogenomics Database, through Pathway Commons
Pathway Commons computed the links between genes from records about chemicals. Many just mean that two genes share a chemical or a treatment in the cited papers.

CPSF7 has its expression controlled by FGF2 [PMID 37664457].
CPSF7 is affected by FR900359 [PMID 37730182]; Resveratrol [PMID 23557933]; aflatoxin B1 [PMID 27153756]; all-trans-retinoic acid [PMID 33167477]; atrazine [PMID 22378314]; bisphenol A [PMID 34186270]; cadmium atom [PMID 35301059]; caffeine [PMID 35688186]; carbamazepine [PMID 25979313]; coumarin [PMID 35688186]; dicrotophos [PMID 28302478]; gallic acid [PMID 34408198]; ivermectin [PMID 32959892]; ribonucleotide; sodium arsenite [PMID 30528433]; valproic acid [PMID 21427059, 25979313, 28001369, 29154799].